Pathway figure: Association between gut microbiota and diabetes
Paper: Clinical application of fecal microbiota transplantation and its influencing factors. Beibei Wang, et al. Front Microbiol. 2026 Mar 27;17(NA). PMC13066204, F2
Candidate Homo sapiens genes, from OCR of the figure and alias matching: LBP, TLR4, CD14

Caption: The association between gut microbiota and diabetes. On the left side, the intestinal epithelial leakage related to diabetes is shown. The ratio of Firmicutes to Bacteroidetes increases, and the number of Betaproteobacteria rises. LPS and form complexes with LBP, which then act on the CD14 and TLR4 receptors of macrophages, triggering signal pathway activation, leading to autoimmune response of β cells and insulin resistance. On the right side, it is the healthy intestinal epithelium. The bacteria that produce butyrate (such as Lactobacillus rhamnosus, Pelegonella, etc.) increase, and the intestinal integrity is maintained, with no bacterial translocation. LPS, Lipopolysaccharide; LBP, Lipopolysaccharide-binding protein; SCFAs, Short-chain fatty acids; CD14, Cluster of differentiation 14; TLR4, Toll-like receptor 4
